Plasminogen (gene PLG, UniProt P06867, HMDBP13503)

Organism: Sus scrofa
EC: 3.4.21.7
Specific function: Plasmin dissolves the fibrin of blood clots and acts as a proteolytic factor in a variety of other processes including embryonic development, tissue remodeling, tumor invasion, and inflammation. In ovulation, weakens the walls of the Graafian follicle. It activates the urokinase-type plasminogen activator, collagenases and several complement zymogens, such as C1 and C5. Cleavage of fibronectin and laminin leads to cell detachment and apoptosis. Also cleaves fibrin, thrombospondin and von Willebrand factor. Its role in tissue remodeling and tumor invasion may be modulated by CSPG4. Binds to cells (By similarity).
Domains: Trypsin (PF00089), Kringle (PF00051), PAN_1 (PF00024)

Pathways
Complement and coagulation cascades (map04610); Influenza A (map05164); Neuroactive ligand-receptor interaction (map04080); Staphylococcus aureus infection (map05150)

Associated metabolites
Fibrin

Gene Ontology
Biological process: blood coagulation; tissue remodeling; fibrinolysis
Cellular component: extracellular region
Molecular function: serine-type endopeptidase activity

References
PMID 3356193, PMID 3846533